One subsystem of González-Domenech2012_MetabolicNetwork_iCG238 (BioModels MODEL1110130000), a genome-scale metabolic model of Blattabacterium cuenoti: 44 reactions and 7 genes.

- Acetate_C2H3O2 [extraorganism] + H+_H [extraorganism] <=> Acetate_C2H3O2 [cytosol] + H+_H [cytosol]. acetate reversible transport via proton symport, no gene assigned.
- 2-Oxoglutarate [extraorganism] + H+_H [extraorganism] <=> 2-Oxoglutarate [cytosol] + H+_H [cytosol]. _2-oxoglutarate reversible transport via symport, no gene assigned.
- L-Asparagine_C4H8N2O3 [extraorganism] + H+_H [extraorganism] <=> L-Asparagine_C4H8N2O3 [cytosol] + H+_H [cytosol]. L-asparagine reversible transport via proton symport, no gene assigned.
- Glycolate_C2H3O3 [extraorganism] + H+_H [extraorganism] <=> Glycolate_C2H3O3 [cytosol] + H+_H [cytosol]. glycolate transport via proton symport, reversible, no gene assigned.
- H+_H [extraorganism] + potassium_K [extraorganism] <=> H+_H [cytosol] + potassium_K [cytosol]. potassium reversible transport via proton symport, encoded by (BLBBGE_574) and (BLBBGE_575).
- H+_H [extraorganism] + Sodium_Na [cytosol] <=> H+_H [cytosol] + Sodium_Na [extraorganism]. sodium proton antiporter (H:NA is 1:1), no gene assigned.
- H+_H [extraorganism] + L-Phenylalanine_C9H11NO2 [extraorganism] <=> H+_H [cytosol] + L-Phenylalanine_C9H11NO2 [cytosol]. L-phenylalanine reversible transport via proton symport, no gene assigned.
- H+_H [extraorganism] + L-Proline_C5H9NO2 [extraorganism] <=> H+_H [cytosol] + L-Proline_C5H9NO2 [cytosol]. L-proline reversible transport via proton symport, no gene assigned.
- H+_H [extraorganism] + Pyruvate_C3H3O3 [extraorganism] <=> H+_H [cytosol] + Pyruvate_C3H3O3 [cytosol]. pyruvate reversible transport via proton symport, no gene assigned.
- H+_H [extraorganism] + L-Tryptophan_C11H12N2O2 [extraorganism] <=> H+_H [cytosol] + L-Tryptophan_C11H12N2O2 [cytosol]. L-tryptophan reversible transport via proton symport, no gene assigned.
- H+_H [extraorganism] + L-Tyrosine_C9H11NO3 [extraorganism] <=> H+_H [cytosol] + L-Tyrosine_C9H11NO3 [cytosol]. L-tyrosine reversible transport via proton symport, no gene assigned.
- 3 Sodium_Na [extraorganism] + Phosphate_HO4P [extraorganism] <=> 3 Sodium_Na [cytosol] + Phosphate_HO4P [cytosol]. phosphate transport in/out via three Na+ symporter, encoded by BLBBGE_368.
- Sodium_Na [extraorganism] + (R)-Pantothenate_C9H16NO5 [extraorganism] => Sodium_Na [cytosol] + (R)-Pantothenate_C9H16NO5 [cytosol]. Pantothenate sodium symporter, no gene assigned.
- Sodium_Na [extraorganism] + L-Serine_C3H7NO3 [extraorganism] => Sodium_Na [cytosol] + L-Serine_C3H7NO3 [cytosol]. L-serine via sodium symport, no gene assigned.
- L-Aspartate_C4H6NO4 [extraorganism] + H+_H [extraorganism] => L-Aspartate_C4H6NO4 [cytosol] + H+_H [cytosol]. L-aspartate transport in via proton symport, encoded by BLBBGE_358.
- CO2_CO2 [extraorganism] <=> CO2_CO2 [cytosol]. CO2 transporter via diffusion, no gene assigned.
- Formate_CH1O2 [extraorganism] <=> Formate_CH1O2 [cytosol]. formate transport via diffusion, no gene assigned.
- D-Fructose_C6H12O6 [extraorganism] <=> D-Fructose_C6H12O6 [cytosol]. D-fructose transport in via uniport, encoded by BLBBGE_199.
- Fumarate_C4H2O4 [extraorganism] + 2 H+_H [extraorganism] => Fumarate_C4H2O4 [cytosol] + 2 H+_H [cytosol]. Fumarate transport via proton symport (2 H), encoded by BLBBGE_358.
- L-Glutamate_C5H8NO4 [extraorganism] + H+_H [extraorganism] => L-Glutamate_C5H8NO4 [cytosol] + H+_H [cytosol]. L-glutamate transport via proton symport, encoded by BLBBGE_358.
- D-Glyceraldehyde_C3H6O3 [extraorganism] <=> D-Glyceraldehyde_C3H6O3 [cytosol]. Glyceraldehyde facilitated diffusion, encoded by BLBBGE_460.
- Glycerol_C3H8O3 [cytosol] <=> Glycerol_C3H8O3 [extraorganism]. glycerol transport via channel, encoded by BLBBGE_460.
- Glycine_C2H5NO2 [extraorganism] <=> Glycine_C2H5NO2 [cytosol]. Glycine transport via diffusion, encoded by BLBBGE_460.
- H2O_H2O [extraorganism] <=> H2O_H2O [cytosol]. H2O transport via diffusion, no gene assigned.
- L-Arginine_C6H15N4O2 [extraorganism] + ATP_C10H12N5O13P3 [cytosol] + H2O_H2O [cytosol] => ADP_C10H12N5O10P2 [cytosol] + L-Arginine_C6H15N4O2 [cytosol] + H+_H [cytosol] + Phosphate_HO4P [cytosol]. L-arginine transport via ABC system (EC 3.6.3.21), no gene assigned.
- ATP_C10H12N5O13P3 [cytosol] + L-Cysteine_C3H7NO2S [extraorganism] + H2O_H2O [cytosol] => ADP_C10H12N5O10P2 [cytosol] + L-Cysteine_C3H7NO2S [cytosol] + H+_H [cytosol] + Phosphate_HO4P [cytosol]. L-cysteine transport via ABC system (EC 3.6.3.21), no gene assigned.
- ATP_C10H12N5O13P3 [cytosol] + Fe2+_Fe [extraorganism] + H2O_H2O [cytosol] => ADP_C10H12N5O10P2 [cytosol] + Fe2+_Fe [cytosol] + H+_H [cytosol] + Phosphate_HO4P [cytosol]. iron (II) transport via ABC system, encoded by BLBBGE_127.
- ATP_C10H12N5O13P3 [cytosol] + L-Glutamine_C5H10N2O3 [extraorganism] + H2O_H2O [cytosol] => ADP_C10H12N5O10P2 [cytosol] + L-Glutamine_C5H10N2O3 [cytosol] + H+_H [cytosol] + Phosphate_HO4P [cytosol]. L-glutamine transport via ABC system (EC 3.6.3.21), no gene assigned.
- ATP_C10H12N5O13P3 [cytosol] + H2O_H2O [cytosol] + L-Histidine_C6H9N3O2 [extraorganism] => ADP_C10H12N5O10P2 [cytosol] + H+_H [cytosol] + L-Histidine_C6H9N3O2 [cytosol] + Phosphate_HO4P [cytosol]. L-histidine transport via ABC system (EC 3.6.3.21), no gene assigned.
- ATP_C10H12N5O13P3 [cytosol] + H2O_H2O [cytosol] + L-Isoleucine_C6H13NO2 [extraorganism] => ADP_C10H12N5O10P2 [cytosol] + H+_H [cytosol] + L-Isoleucine_C6H13NO2 [cytosol] + Phosphate_HO4P [cytosol]. L-isoleucine transport via ABC system, no gene assigned.
- ATP_C10H12N5O13P3 [cytosol] + H2O_H2O [cytosol] + L-Leucine_C6H13NO2 [extraorganism] => ADP_C10H12N5O10P2 [cytosol] + H+_H [cytosol] + L-Leucine_C6H13NO2 [cytosol] + Phosphate_HO4P [cytosol]. L-leucine transport via ABC system, no gene assigned.
- ATP_C10H12N5O13P3 [cytosol] + H2O_H2O [cytosol] + L-Lysine_C6H15N2O2 [extraorganism] => ADP_C10H12N5O10P2 [cytosol] + H+_H [cytosol] + L-Lysine_C6H15N2O2 [cytosol] + Phosphate_HO4P [cytosol]. L-lysine transport via ABC system (EC 3.6.3.21), no gene assigned.
- ATP_C10H12N5O13P3 [cytosol] + H2O_H2O [cytosol] + L-Methionine_C5H11NO2S [extraorganism] => ADP_C10H12N5O10P2 [cytosol] + H+_H [cytosol] + L-Methionine_C5H11NO2S [cytosol] + Phosphate_HO4P [cytosol]. L-methionine transport via ABC system, no gene assigned.
- ATP_C10H12N5O13P3 [cytosol] + H2O_H2O [cytosol] + Sulfate_O4S [extraorganism] => ADP_C10H12N5O10P2 [cytosol] + H+_H [cytosol] + Phosphate_HO4P [cytosol] + Sulfate_O4S [cytosol]. sulfate transport via ABC system (EC 3.6.3.25), no gene assigned.
- ATP_C10H12N5O13P3 [cytosol] + H2O_H2O [cytosol] + Thiamin_C12H17N4OS [extraorganism] => ADP_C10H12N5O10P2 [cytosol] + H+_H [cytosol] + Phosphate_HO4P [cytosol] + Thiamin_C12H17N4OS [cytosol]. thiamine transport via ABC system, no gene assigned.
- ATP_C10H12N5O13P3 [cytosol] + H2O_H2O [cytosol] + L-Threonine_C4H9NO3 [extraorganism] => ADP_C10H12N5O10P2 [cytosol] + H+_H [cytosol] + Phosphate_HO4P [cytosol] + L-Threonine_C4H9NO3 [cytosol]. L-threonine transport via ABC system, no gene assigned.
- ATP_C10H12N5O13P3 [cytosol] + H2O_H2O [cytosol] + L-Valine_C5H11NO2 [extraorganism] => ADP_C10H12N5O10P2 [cytosol] + H+_H [cytosol] + Phosphate_HO4P [cytosol] + L-Valine_C5H11NO2 [cytosol]. L-valine transport via ABC system, no gene assigned.
- 2 H+_H [extraorganism] + L-Malate_C4H4O5 [extraorganism] => 2 H+_H [cytosol] + L-Malate_C4H4O5 [cytosol]. Malate transport via proton symport (2 H), encoded by BLBBGE_358.
- Nicotinate_C6H4NO2 [extraorganism] => Nicotinate_C6H4NO2 [cytosol]. Nicotinic acid uptake, no gene assigned.
- Ammonium_H4N [extraorganism] <=> Ammonium_H4N [cytosol]. ammonia reversible transport, no gene assigned.
- O2_O2 [extraorganism] <=> O2_O2 [cytosol]. o2 transport (diffusion), no gene assigned.
- Porphobilinogen_C10H13N2O4 [extraorganism] <=> Porphobilinogen_C10H13N2O4 [cytosol]. Phorphobilinogen transport, no gene assigned.
- 2 H+_H [extraorganism] + Succinate_C4H4O4 [extraorganism] => 2 H+_H [cytosol] + Succinate_C4H4O4 [cytosol]. succinate transport via proton symport (2 H), encoded by BLBBGE_358.
- Urea_CH4N2O [extraorganism] <=> Urea_CH4N2O [cytosol]. Urea transport via facilitate diffusion, encoded by BLBBGE_460.

Genes: BLBBGE_358, BLBBGE_127, BLBBGE_199, BLBBGE_460, BLBBGE_574, BLBBGE_575, BLBBGE_368

Subsystem: Transport, Extracellular